HCH1 (SGD:S000005225)
GO-CAM causal activity model. Organism: Saccharomyces cerevisiae S288C.

Annotated activities:
- HCH1 has ATPase activator activity; input HSP82 [direct assay: PMID 12504007]
- HCH1 acts in protein folding [physical interaction: PMID 12504007]
- HCH1 has protein-folding chaperone binding [direct assay: PMID 12504007]
Other statements:
- HCH1 (located in cytoplasm) [high throughput direct assay: PMID 14562095]
- HCH1 (located in nucleus) [high throughput direct assay: PMID 14562095]